MNXR176008: RXN-11377.c

Reaction: a sphingoid 1-phosphate (MNXM12950) = phosphoethanolamine (MNXM187) + Aldehydes (MNXM491164)
Not balanced or not checked.
Compounds:
- a sphingoid 1-phosphate (MNXM12950; chebi:76941), C3H8NO5P*, charge -1, SMILES [*][C@@H](O)[C@@H]([NH3+])COP(=O)([O-])[O-]
- phosphoethanolamine (MNXM187; chebi:58190), C2H7NO4P, charge -1, SMILES [NH3+]CCOP(=O)([O-])[O-]
- Aldehydes (MNXM491164; seedM:cpd22319), CHO*, charge 0, SMILES [*]C([H])=O

The same reaction in each source database:
- ModelSEED rxn21745 (RXN-11377.c): Sphingoid-1-phosphates = Phosphoethanolamine + Aldehydes
- ModelSEED rxn21746 (RXN-11377.r): Sphingoid-1-phosphates = Phosphoethanolamine + Aldehydes
